Organism: Serratia proteamaculans (strain 568)

Member: Anaerobic nitric oxide reductase transcription regulator NorR, gene norR (Spro_3032), UniProt A8GG93
  Function: Required for the expression of anaerobic nitric oxide (NO) reductase, acts as a transcriptional activator for at least the norVW operon. Activation also requires sigma-54.
  Evidence for the pathway: by sequence model
Member: Anaerobic nitric oxide reductase flavorubredoxin, gene norV (Spro_3033), UniProt A8GG94
  Cofactors: Fe cation, FMN
  Location: Cytoplasm
  Function: Anaerobic nitric oxide reductase; uses NADH to detoxify nitric oxide (NO), protecting several 4Fe-4S NO-sensitive enzymes. Has at least 2 reductase partners, only one of which (NorW, flavorubredoxin reductase) has been identified. NO probably binds to the di-iron center; electrons enter from the NorW at rubredoxin and are transferred sequentially to the FMN center and the di-iron center. Also able to function as an aerobic oxygen reductase.
  Evidence for the pathway: by sequence model
Member: Nitric oxide reductase FlRd-NAD(+) reductase, gene norW (Spro_3034), UniProt A8GG95, EC 1.18.1.-
  2 reduced [nitric oxide reductase rubredoxin domain] + NAD(+) + H(+) = 2 oxidized [nitric oxide reductase rubredoxin domain] + NADH [RHEA:42960]
  Cofactors: FAD
  Location: Cytoplasm
  Evidence for the pathway: by sequence model

Pathway: nitric oxide reduction (nitrogen metabolism) in Serratia proteamaculans (strain 568).
